GGT5 (Homo sapiens): relations recorded in Recon X
The pairs below are inferred automatically from reactions and complexes. Any citations are for those, not for the pair itself.

GGT5 catalyses a step that follows the step catalysed by ACOT8 [PMID 4452359, 6137188, 7567999, 7834997, 8962082, 11750882]; ALDH4A1 [PMID 1286669, 2211729, 15849464]; ATG9B [PMID 15652174, 16752921, 17095758]; ECHS1 [PMID 7567999]; HADH [PMID 4452359, 6137188, 7567999, 7834997, 8962082, 11750882]; HSD17B10 [PMID 4452359, 6137188, 7567999, 7834997, 8962082, 11750882]; HSD17B4 [PMID 4452359, 6137188, 7567999, 7834997, 8962082, 11750882]; LTC4S [PMID 1454853, 2753893, 6120203, 11160764, 18357468, 18357469 and 1 more]; MGST2 [PMID 6120203, 11160764, 18357468, 18357469, 21447318]; MGST3 [PMID 6120203, 11160764, 18357468, 18357469, 21447318]; NOS3 [PMID 15652174, 16752921, 17095758]; TUBA8 [PMID 4452359, 6137188, 7567999, 7834997, 8962082, 11750882].
GGT5 catalyses a step that precedes the step catalysed by ACOT8 [PMID 4452359, 6137188, 7567999, 7834997, 8962082, 11750882]; ALDH4A1 [PMID 1286669, 2211729, 15849464]; ATG9B [PMID 15652174, 16752921, 17095758]; ECHS1 [PMID 7567999]; GOT2 [PMID 1286669, 2211729, 12660328, 15849464]; HADH [PMID 4452359, 6137188, 7567999, 7834997, 8962082, 11750882]; HSD17B10 [PMID 4452359, 6137188, 7567999, 7834997, 8962082, 11750882]; HSD17B4 [PMID 4452359, 6137188, 7567999, 7834997, 8962082, 11750882]; NOS3 [PMID 15652174, 16752921, 17095758]; TUBA8 [PMID 4452359, 6137188, 7567999, 7834997, 8962082, 11750882].
GGT5 controls consumption of (3R,5S)-1-pyrroline-3-hydroxy-5-carboxylic acid [PMID 1286669, 2211729]; 3-oxopalmitoyl-[acyl-carrier protein] [PMID 4452359, 6137188, 7567999, 7834997, 8962082, 11750882]; CDP(3-) [PMID 15652174, 16752921, 17095758]; L-glutamate(1-) [PMID 6120203, 18357468, 18357469]; cytidine 5'-monophosphate(2-) [PMID 15652174, 16752921, 17095758]; erythro-4-hydroxy-L-glutamate(1-) [PMID 1286669, 2211729]; leukotriene C4(2-) [PMID 2753893, 6120203, 18357468, 18357469, 21447318]; leukotriene D4 [PMID 6120203, 18357468, 18357469].
GGT5 controls production of (3R,5S)-1-pyrroline-3-hydroxy-5-carboxylic acid [PMID 1286669, 2211729]; 3-oxopalmitoyl-[acyl-carrier protein] [PMID 4452359, 6137188, 7567999, 7834997, 8962082, 11750882]; CDP(3-) [PMID 15652174, 16752921, 17095758]; L-glutamate(1-) [PMID 9080, 19463, 2573352, 6120203, 6122208, 8813074 and 6 more]; cytidine 5'-monophosphate(2-) [PMID 15652174, 16752921, 17095758]; erythro-4-hydroxy-L-glutamate(1-) [PMID 1286669, 2211729]; leukotriene C4(2-) [PMID 6120203, 18357468, 18357469]; leukotriene D4 [PMID 6120203, 6122208, 18357468, 18357469, 21447318].